Pathway figure: Proposed model in which Mad and Medea bind to the Wg Pangolin-Armadillo transcriptional complex in the absence of BMP signals
Paper: Phosphorylation of Mad Controls Competition Between Wingless and BMP Signaling. Edward Eivers, et al. Sci Signal. ;4(194):10.1126/scisignal.2002034 ra68. PMC3215398, F5

Caption: Proposed model in which Mad and Medea bind to the Wg Pangolin-Armadillo transcriptional complex in the absence of BMP signals. Previously, Mad was believed to be transcriptionally active only when phosphorylated at its C terminus by BMP receptor. In this model, Mad promotes activation of Wg pathway target genes when not phosphorylated. In the presence of BMP, Wg serves to prolong the signal from Mad phosphorylated in the C-terminal domain by inhibiting GSK3-mediated phosphorylation of the linker region of Mad (, ). In addition, BMP signaling also diverts Mad or Medea from the Wg pathway to promote activation of BMP target genes, thereby causing competition between the BMP and the Wingless pathway.
